# sina (seven in absentia)

Organism: Drosophila melanogaster
Source: UbiBrowser, known E3 ligase substrates

E3 family: RING

Substrates (1):
- ttk (tramtrack): PMID 22199232
